# SMb21706 - Rhizobiales

Organism: Rhizobiales
Source: RegPrecise 3
Regulator type: Transcription factor
Regulation mode: repressor
Genomes: Mesorhizobium loti MAFF303099 (5 genes); Rhizobium sp. NGR234 (2 genes); Agrobacterium tumefaciens str. C58 (Cereon) (1 genes); Rhizobium leguminosarum bv. viciae 3841 (12 genes); Sinorhizobium meliloti 1021 (6 genes); Rhizobium etli CFN 42 (6 genes)
Most common sites: ATGAGAAAACCTTTTCTCAC, TTGAGAAAAGGTTTTTCCAA, AAGAGAAAACCTTTTCCCAA, ATGAGAAAACGTTTTCTCAT, CAGAGAAAACGTTTTCTCTA, TTGAAAAAACGATTTCTCAC

Regulated gene orthologs, most conserved first:
- SMb21706 (Transcriptional regulator, LacI family): 6 of 6 genomes (mlr2242, NGR_b18600, Atu5078, RL4378, SMb21706, RHE_CH03845)
- SMb20634 (sugar ABC transporter, periplasmic solute-binding protein): 5 of 6 genomes (mlr2244, NGR_b18590, pRL100263, SMb20634, RHE_CH03844)
- SMb20633 (sugar ABC transporter, permease protein): 4 of 6 genomes (mlr2245, pRL100264, SMb20633, RHE_CH03843)
- SMb20632 (sugar ABC transporter, permease protein): 4 of 6 genomes (mlr2246, pRL100265, SMb20632, RHE_CH03842)
- PF07944 (Protein of unknown function DUF1680): 4 of 6 genomes (mlr2247, pRL100266, SMb20631, RHE_CH03841)
- SMb20630 (sugar ABC transporter, ATP binding protein): 3 of 6 genomes (pRL100267, SMb20630, RHE_CH03840)

Biological process: Sugar utilization
Regulator family: LacI
